A drug

[Properties]
* Formula: C6H14N2O2
* Exact mass: 146.1055
* Mol weight: 146.19

[Efficacy]
* Vasodilator (coronary)

This drug is Meldonium (INN).
KEGG drug D10504

[Classification]
* Anatomical Therapeutic Chemical (ATC) classification > C CARDIOVASCULAR SYSTEM > C01 CARDIAC THERAPY > C01E OTHER CARDIAC PREPARATIONS > C01EB Other cardiac preparations > C01EB22 Meldonium

[Comment]
* ATC code: C01EB22

[Cross-references]
* CAS: 76144-81-5
* PubChem: 172232597
* PDB-CCD: REE[PDBj]
